OR14C36 (olfactory receptor, family 14, subfamily C, member 36)
Signalling relations curated in SPIKE. Organism: Homo sapiens.

- Member of: Olfactory receptors-F14 (family)